# GCR1 regulon (part 4 of 5)

Organism: Saccharomyces cerevisiae S288c
Source: YEASTRACT+
Targets: 6260 genes: 225 with DNA binding evidence, 6236 with expression evidence, 201 with both
Sign: positive means that the factor raises the gene's expression

ITR2, TPT1, IZH4, PKH2, YOL099C, SDD3, WRS1, COQ3, HMI1, RFC4, TRM10, SPO21, MSH2, HAL9, MPD2, DUF1, MHF1, PHM7, ATG34, ATG19, IRA2, REX4, YOL079W, AVO1, ATP19,
BRX1, MDM20, YOL075C, DSC2, THP1, SDH5, NBA1, NUF2, HST1, RTG1, RIB2, INP54, MET22, CRT10, APM4, PRS5, MAM3, GPD2, ARG1, YOL057W, GPM3, THI20, PSH1, AIM39, DDR2,
SPE2, GAL11, YOL050C, GSH2, RRT8, LDS2, YOL046C, PSK2, PEX15, NTG2, NGL1, NOP12, RPS15, RPP2A, PRE6, YOL037C, YOL036W, YOL035C, SMC5, MSE1, OPI10, SIL1, GAS5, YOL029C, YAP7,
MDM38, MIM1, LAG2, YOL024W, IFM1, TSR4, DIS3, TAT2, TOS7, TLG2, ESC8, CMK2, IRC10, YOL014W, YOL013W-A, HRD1, HTZ1, PLB3, RCL1, MDM12, COQ10, CSI2, TOP1, RPB11, SIN3,
PFA4, IZH2, PHO80, RRP6, ALG6, YSP3, UTP23, DNL4, TSR3, SGT2, SLG1, YOR008C-A, YOR008W-B, TIR4, TIR2, AUS1, YOR012W, YOR013W, RTS1, YOR015W, ERP4, PET127, ROD1, YOR019W, HSP10,
SFM1, DDL1, AHC1, YOR024W, HST3, BUB3, STI1, CIN5, YOR029W, DFG16, CRS5, HMS1, EXO1, AKR2, SHE4, PEP12, CYC2, HIR2, CKB2, GLO4, YOR041C, CUE5, WHI2, IRC23, TOM6,
DBP5, STD1, RAT1, RSB1, YOR050C, ETT1, TMC1, YOR053W, VHS3, YOR055W, NOB1, SGT1, ASE1, LPL1, SLD7, CKA2, YOR062C, RPL3, YNG1, CYT1, MSA1, ALG8, VPS5, VAM10, GYP1,
NRT1, YOR072W, SGO1, CDC21, UFE1, SKI7, RTS2, BUD21, ATX2, DIA2, TGL5, YOR082C, WHI5, LPX1, OST3, TCB1, YVC1, VPS21, PTC5, TMA46, ECM3, CMR2, ARF3, RKI1, RPS7A,
YOR097C, NUP1, KTR1, CRC1, RAS1, YOR102W, OST2, PIN2, YOR105W, VAM3, RGS2, LEU9, INP53, TFC7, YOR111W, CEX1, AZF1, CIM1, TRS33, RPO31, RPT5, RTC5, RIO1, GCY1, YOR121C,
PFY1, LEO1, UBP2, CAT5, IAH1, RGA1, ADE2, AFI1, ORT1, YOR131C, VPS17, EFT1, BAG7, IRC14, IDH2, SIA1, RUP1, YOR139C, SFL1, ARP8, LSC1, THI80, ELG1, PNO1, YOR146W,
MDM32, SPP2, SMP3, MRPL23, RPB2, ATG40, PDR5, SLP1, ISN1, NFI1, PUP1, PET123, SME1, MTR10, PNS1, YRR1, DDP1, GET4, SEY1, SWT1, RPS28A, GLN4, YOR169C, YOR170W, LCB4,
YRM1, DCS2, MED4, ALE1, HEM15, MPC54, GAC1, SYC1, DCI1, LAS17, RPS30B, FYV12, SER1, GSP2, YOR186W, TUF1, MSB1, IES4, SPR1, ULS1, THI72, PEX27, TOA1, SLK19, LIP5,
MCA1, BFR1, YOR199W, YOR200W, MRM1, HIS3, YOR203W, DED1, GEP3, NOC2, RET1, PTP2, NPT1, RPB10, MGM1, STE4, SAS5, SPR2, AIM41, RUD3, RFC1, YOR218C, STE13, RCN2, MCT1,
ODC2, DSC3, RPB8, YOR225W, ISU2, HER1, MCP1, WTM2, WTM1, MKK1, MGE1, KIN4, RPL33B, IRC13, HES1, YOR238W, ABP140, MET7, SSP2, PUS7, ESA1, DGA1, ENV9, SRL1, YOR248W,
APC5, CLP1, TUM1, TMA16, NAT5, SEC63, OSW1, TRE2, CDC31, HNT3, RPT4, GCD1, RPN8, GPN2, YOR263C, DSE3, RBL2, PNT1, HRK1, YOR268C, PAC1, VPH1, FSF1, YTM1, TPO4,
MOD5, RIM20, CAF20, YOR277C, HEM4, RFM1, FSH3, PLP2, YOR282W, YOR283W, HUA2, RDL1, RDL2, RRP36, MPD1, YOR289W, SNF2, YPK9, YOR292C, RPS10A, RRS1, UAF30, YOR296W, TIM18, MUM3,
MBF1, BUD7, YOR300W, RAX1, YOR302W, CPA1, ISW2, BIL1, RRG7, MCH5, SLY41, SNU66, YOR309C, NOP58, DGK1, RPL20B, SPS4, YOR314W, YOR314W-A, SFG1, COT1, FAA1, YOR318C, HSH49, PMT3,
PRO2, FRT1, YOR325W, MYO2, SNC2, PDR10, SCD5, MIP1, VMA4, YOR333C, MRS2, ALA1, KRE5, TEA1, YOR338W, UBC11, RPA43, RPA190, YOR342C, YOR343C, TYE7, YOR345C, REV1, PYK2, PUT4,
CIN1, MNE1, MEK1, TFB6, SOG2, MSC6, GDS1, CIR2, SNX3, HAP5, VTS1, PDE2, PRT1, PRE10, PIP2, YOR364W, YOR365C, YOR366W, SCP1, RAD17, RPS12, MRS6, GPB1, NDD1, NUD1,
ALD4, GDH1, YOR376W, ATF1, AMF1, YOR379C, RDR1, FRE3, FIT2, FIT3, FRE5, YOR385W, PHR1, YOR387C, FDH1, YOR389W, FEX1, HSP33, YOR392W, ERR1, PAU21, YRF1-7, PAU22, ERR2, HSP32,
FEX2, YPL278C, YPL277C, SAM3, SAM4, PBI1, ATP15, MDL2, KAR9, PLC1, ACM1, DIM1, DIP5, YPL264C, KEL3, FUM1, YPL261C, CUB1, APM1, THI21, YPL257W, CLN2, BBP1, HFI1, VIK1,
YAH1, YPL251W, ATG41, RPL36B, GYP5, GAL4, YPL247C, RBD2, YPL245W, HUT1, SRP68, IQG1, CIN2, HSP82, YAR1, YPL238C, SUI3, ENV7, RVB2, VMA11, NSL1, SSO1, FAS2, USV1, YPL229W,
CET1, ALG5, NEW1, CHP1, MMT2, FMP40, FLC1, RPL1A, PCL8, SAR1, BMS1, YPL216W, CBP3, THI6, LEA1, PUS1, NIP7, SRP72, IPL1, RKM1, TYW1, PGC1, YPL205C, HRR25, TPK2,
YIG1, CSM4, ETL1, RPL7B, YPL197C, OXR1, APL5, DDC1, RSA1, PRM3, MIY2, NAB3, GUP2, POS5, MF(ALPHA)1, UIP4, YPL185W, MRN1, RTC6, RTT10, YPL182C, CTI6, TCO89, PPQ1, CBC2,
CUP9, TRE1, SPT14, NIP100, MRPL40, COX10, OYE3, DAP1, MEX67, MRX4, REV3, ATG29, SET6, MLH3, SVS1, YPL162C, BEM4, CDC60, PET20, AIM44, TGS1, PRM4, KIP2, PEP4, RAD53,
RRD2, PRP46, YPL150W, ATG5, PPT2, PXA1, NOP53, KES1, POC4, RPL33A, YPL142C, FRK1, MKK2, UME1, SPP1, GIP3, YPL136W, ISU1, ODC1, RDS2, COX11, RPL5, SPO19, TAF14, TBF1,
HHO1, NAN1, KAP120, SPC29, RNY1, TFB2, MEI5, VPS30, DBP1, MRP51, IDI1, HOS3, BEM3, YPL114W, YPL113C, PEX25, CAR1, GDE1, CQD1, YPL108W, DPC25, SSE1, SYH1, MSD1, FMP30,
YPL102C, ELP4, ATG21, INA17, MGR2, MSY1, PNG1, EEB1, SEC62, NOG1, SSU1, GLR1, RPS6A, RLM1, YPL088W, YDC1, ELP3, SEC16, BRO1, SEN54, MOT1, RPS9A, YPL080C, RPL21B, ATP4,
YPL077C, GPI2, GCR1, YTA6, YPL073C, UBP16, YPL071C, MUK1, BTS1, YPL068C, HTC1, RGL1, VPS28, CWC27, TIM50, YPL062W, ALD6, MFM1, GRX5, PDR12, SUR1, LCL1, LGE1, LEE1, KTR6,
OAZ1, ARL3, MNN9, DIG1, CAM1, SGF11, ELC1, VPS16, YPL044C, NOP4, SSN3, MRX11, ISM1, YPL039W, MET31, EGD1, PMA2, YPL035C, YFS1, SRL4, SVL3, PHO85, TRM44, SUV3, ERG10,
SMA1, SKS1, YPL025C, RMI1, MET12, RAD1, ECM23, VTC3, CTF19, IRC15, SWI1, HST2, CIP1, MRPS16, RRP12, TAF3, RET3, RQC2, CHL1, TFC8, NCR1, AEP3, LSP1, ULA1, SNF8,
HAT1, CIT3, PDH1, YPR002C-A, YPR003C, AIM45, HAL1, ICL2, REC8, HAA1, SUT2, RPA135, MRX21, YPR012W, CMR3, YPR014C, YPR015C, TIF6, YPR016W-A, DSS4, RLF2, MCM4, ATP20, AGC1, SDD4,
EAF3, YME1, CCL1, ATH1, YPR027C, YOP1, APL4, CSR2, NTO1, SRO7, HTS1, ARP7, GLN1, VMA13, ERV2, IRC16, YPR039W, TIP41, TIF5, PUF2, RPL43A, YPR044C, THP3, MCM16, MSF1,
TAH18, ATG11, YPR050C, MAK3, NHP6A, YPR053C, SMK1, SEC8, TFB4, BRR1, YMC1, YPR059C, ARO7, JID1, FCY1, YPR063C, YPR064W, ROX1, UBA3, ISA2, HOS1, SPE3, MED1, YPR071W, NOT5,
LTP1, TKL1, YPR074W-A, OPY2, YPR076W, YPR077C, YPR078C, MRL1, TEF1, GRS2, DIB1, MDM36, YPR084W, ASA1, SUA7, SRP54, YPR089W, YPR090W, NVJ2, YPR092W, ASR1, RDS3, SYT1, YPR096C, TMH18,
YPR099C, MRPL51, SNT309, RPL11A, PRE2, FHL1, COG4, ISR1, YTH1, RPN7, GLD1, DBF20, MRD1, PIS1, ALE2, RGC1, RRG8, HOB2, MRI1, CLB2, CLB5, THI22, AXL1, YPR123C, CTR1,
YLH47, YPR126C, YPR127W, ANT1, SCD6, YPR130C, NAT3, RPS23B, SPN1, TOM5, CTF4, YPR136C, RRP9, MEP3, LOA1, TAZ1, KAR3, YPR142C, RRP15, NOC4, ASN1, YPR146C, YPR147C, YPR148C, NCE102,
YPR150W, SUE1, URN1, MAY24, PIN3, NCA2, TPO3, TDA6, CUR1, KRE6, GPH1, SGV1, ORC4, TIF3, MMS1, RHO1, MRP2, MET16, NUT2, JIP5, YPR170C, BSP1, YPR172W, VPS4, CSA1,
DPB2, BET2, YPR177C, PRP4, HDA3, AOS1, SEC23, SMX3, DPM1, GDB1, ATG13, PZF1, RPO26, MLC2, SKI3, RPC82, QCR2, AQY1, HPA2, OPT2, YPR195C, YPR196W, YPR197C, SGE1, ARR1,
ARR2, ARR3, YPR202W, YPR203W, Q0010, Q0017, COX1, AI1, AI2, AI3, AI4, AI5_ALPHA, AI5_BETA, ATP8, ATP6, COB, BI2, BI3, BI4, OLI1, VAR1, SCEI, Q0182, COX2, Q0255,
COX3, Q0297, GDH3, BDH2, BDH1, ECM1, CNE1, YAL056C-A, GPB2, PEX22, ACS1, FLC2, AIM2, GEM1, SPC72, BOL3, YAL045C, BOL1, GCV3, PTA1, YAL042C-A, ERV46, CDC24, CLN3, CYC3,
CDC19, YAL037W, RBG1, FUN12, YAL034C-B, MTW1, FUN19, POP5, PRP45, GIP4, SNC1, MYO4, FRT2, SAW1, DRS2, MAK16, LTE1, PMT2, FUN26, CCR4, ATS1, FUN30, LDS1, PSK1, TPD3,
NTG1, SYN8, DEP1, CYS3, SWC3, MDM10, SPO7, FUN14, ERP2, SSA1, YAL004W, EFB1, VPS8, TFC3, NUP60, ERP1, SWD1, RFA1, SEN34, BUD14, ADE1, KIN3, CDC15, PAU7, DFP1,
UIP3, KTD1, DFP2, YAR030C, PRM9, MST28, YAT1, SWH1, OSH1, YAR047C, FLO1, YAR053W, YAR060C, YAR061W, YAR062W, YAR064W, YAR066W, YAR068W, YAR069C, YAR070C, PHO11, IMD1, YAR075W, YBL113C, YBL112C,
YBL111C, YBL109W, PAU9, YBL108W, YBL107W-A, MIX23, SRO77, PKC1, SEA4, RTG3, SFT2, ECM21, YBL100C, ATP1, BRN1, YBL096C, MRX3, YBL094C, ROX3, RPL32, SCS22, MAP2, MRP21, AVT5, TEL1,
RPL23A, HOI1, BOI1, CDC27, YBL083C, ALG3, YBL081W, PET112, NUP170, ATG8, YBL077W, ILS1, SSA3, AAR2, YBL073W, RPS8A, KTI11, YBL071C, YBL070C, AST1, PRS4, UBP13, SEF1, YBL065W, PRX1,
KIP1, YBL062W, SKT5, YEL1, CMC2, IAI11, SHP1, PTH2, PTC3, YBL055C, TOD6, YBL053W, SAS3, SEC17, MOH1, RRT1, EDE1, PSY4, COR1, YBL044W, ECM13, FUI1, PRE7, ERD2, URA7,
MRPL16, APL3, YBL036C, POL12, STU1, RIB1, HEK2, SHE1, PET9, YBL029C-A, YBL029W, YBL028C, RPL19B, LSM2, RRN10, NCL1, MCM2, PIM1, HAP3, RFT1, APN2, POP8, PEP1, FUS3, ACH1,
RRN6, FMT1, YBL012C, SCT1, LAA2, ALK2, HIR1, SLA1, LDB7, PDR3, UTP20, HTA2, HTB2, ECM15, NTH2, RER2, COQ1, GPI18, RCR1, UGA2, DSF2, FLR1, HHT1, IPP1, YBR012C,
YBR013C, GRX7, MNN2, CPP1, KAP104, GAL7, GAL10, GAL1, FUR4, POA1, CHS3, SCO2, OLA1, ETR1, YBR027C, YPK3, CDS1, RKM3, RPL4A, YBR032W, EDS1, HMT1, PDX3, CSG2, SCO1,
CHS2, ATP3, FIG1, FAT1, CST26, QDR3, TCM62, GIP1, ZTA1, FMP23, RPS11B, REB1, REG2, YBR051W, RFS1, YBR053C, YRO2, PRP6, MRX18, MUM2, UBP14, TSC3, AKL1, ORC2, TRM7,
YBR062C, CNM1, YBR064W, ECM2, NRG2, TIP1, BAP2, TAT1, ALG14, YBR071W, HSP26, RDH54, PFF1, YBR075W, ECM8, SLM4, ECM33, RPG1, SEC18, SPT7, UBC4, TEC1, MIS1, RPL19A, AAC3,
YBR085C-A, IST2, RFC5, POL30, KHA1, TOK1, SRS2, GWT1, DPB11, SIP4, ARG3, TRL1, YJL086C, ALY2, TAX4, IML2, ARP4, SCP160, PRY1, PRY3, ICS3, NET1, APQ13, SMC3, JEM1,
PSF2, ARG2, YJL070C, UTP18, YJL068C, YJL067W, MPM1, DLS1, YJL064W, MRPL8, COA3, LAS21, NUP82, BNA3, YHC3, BIT61, IKS1, ZAP1, LOG1, TIM54, PEP8, YJL052C-A, TDH1, IRC8, MTR4,
CHM7, UBX6, RTT101, AIM22, SDH9, GYP6, YJL043W, MHP1, NSP1, NUP192, LOH1, IRC18, SNX4, TAD2, KAR2, HCA4, YJL032W, BET4, MAD2, VPS53, ECM19, NFT1, YKR104W, YLL017W, SDC25,
YPL276W, FDH2, YPR204W, YBR219C, CSH1, LYS20, YEL076C, IMP21, YEL076C-A, YER053C-A, YIL171W, YIL082W-A, LYS21, GIP2, HXT12, MIP6, YRF1-8, AAP1, YCL022C, YIL082W, YKR035C, YLL047W, YLL044W, YLR434C

Microarray analysis - WT vs TF Deletion (indirect evidence; Barbara 2007, PMID 17124610). Strain BY263. Condition: Cultures grown to early logarithmic phase in YEP containing 3% raffinose. Transcription factor gene deletion. Genes negatively regulated (6005):
PAU8, SEO1, YAL066W, YAL065C, YAL064W-B, TDA8, YAL064W, FLO9, YBR089W, NHP6B, YBR090C, TIM12, PHO3, PHO5, PBY1, RXT2, YBR096W, VPS15, MMS4, YBR099C, FES1, EXO84, SIF2, YBR103C-A, YMC2,
VID24, SND3, IML3, AIM3, CMD1, ALG1, YSA1, CYC8, YBR113W, RAD16, LYS2, YBR116C, TKL2, CBP6, GRS1, MRPL36, YBR124W, PTC4, TPS1, VMA2, ATG14, OPY1, SHE3, CCZ1, AGP2,
HSL7, YBR134W, CKS1, MEC1, YBR137W, YBR138C, ATG42, IRA1, BMT2, MAK5, SUP45, YBR144C, ADH5, MRPS9, RTC2, YSW1, ARA1, TBS1, APD1, SPP381, RIB7, RPB5, CNS1, SLI15, ICS2,
AMN1, IFA38, CDC28, TOS1, YSY6, EXO5, ARL1, UBS1, TYR1, POP7, PEX32, SSE2, NPL4, SEC66, SMY2, UMP1, YBR174C, SWD3, EHT1, YBR178W, FZO1, DTR1, RPS6B, SMP1, YPC1,
YBR184W, MBA1, PCH2, NTC20, RPS9B, YBR190W, RIM2, MED8, AIM4, PGI1, YBR197C, KTR4, BEM1, DER1, MCM7, COS111, LDH1, KTR3, YBR206W, FTH1, DUR12, YBR209W, ERV15, AME1, NGR1,
MET8, SDS24, HPC2, YBP1, ATG12, PYC2, YBR220C, PDB1, PCS60, TDP1, YBR224W, YBR225W, YBR226C, MCX1, SLX1, ROT2, OM14, SWC5, YBR232C, PBP2, DAD3, ARC40, VHC1, ABD1, PRP5,
AAG1, ERT1, THI2, VVS1, YBR242W, ALG7, GPX2, ISW1, RRT2, ENP1, HIS7, ARO4, SPO23, MRPS5, DUT1, SRB6, TRS20, MTC4, RCF3, RIB5, POP4, SHG1, YBR259W, RGD1, TAE1,
MIC12, SHM1, YPT10, TSC10, REI1, SLM6, BIT2, EFM2, HSM3, UBX7, CHK1, RIF1, PPS1, YBR277C, DPB3, PAF1, SAF1, DUG2, MRPL27, SSH1, YBR284W, HAB1, APE3, YBR287W, APM3,
SNF5, BSD2, CTP1, YBR292C, VBA2, SUL1, PCA1, PHO89, MAL33, MAL32, YBR300C, PAU24, COS2, YCL076W, GEX1, VBA3, YCL068C, HMLALPHA2, HMLALPHA1, YCL065W, CHA1, VAC17, MRC1, KRR1, FYV5,
MIC10, PRD1, PEX34, KAR4, SPB1, PBN1, LRE1, APA1, KTA1, SPS22, POF1, EMC1, YCL046W, MGR1, PDI1, YCL041C, YCL042W, GLK1, GID7, ATG22, SRO9, GFD2, GRX1, LSB5, MXR2,
STE50, RRP7, HIS4, BIK1, RNQ1, FUS1, HBN1, FRM2, AGP1, YCL023C, KCC4, YCL021W-A, LEU2, NFS1, DCC1, BUD3, ILV6, STP22, CWH36, LDB16, PGS1, YCL002C, YCL001W-A, YCL001W-B, YCR001W,
CDC10, MRPL32, CIT2, YCR006C, DFP3, SAT4, RVS161, ADP1, PGK1, YCR013C, POL4, CTO1, RBP95, CWH43, SRD1, YCR018C-A, MAK32, PET18, MAK31, HTL1, HSP30, YCR022C, YCR023C, SLM5, PMP1,
YCR025C, NPP1, RHB1, FEN2, RIM1, SYP1, RPS14A, BPH1, ELO2, RRP43, RBK1, PHO87, BUD5, YCR038W-A, MATALPHA2, MATALPHA1, YCR041W, TAF2, YCR043C, PER1, RRT12, IMG1, YCR049C, ARE1, RSC6,
THR4, CTR86, PWP2, YIH1, TAH1, TVS1, YCR064C, BUD31, HCM1, RAD18, SED4, ATG15, CPR4, IMG2, RSA4, SSK22, SOL2, ERS1, FUB1, PAT1, PTC6, SRB8, AHC2, TRX3, YCR085W,
CSM1, YCR087W, YCR087C-A, ABP1, FIG2, YCR090C, KIN82, MSH3, CDC39, CDC50, OCA4, HMRA2, HMRA1, YCR097W-A, GIT1, YCR099C, EMA35, YCR102W-A, PAU3, ADH7, AAD3, COS7, YDL247W-A, MPH2, SOR2,
HXT15, THI13, AAD4, YDL242W, YDL241W, ADY3, GUD1, AIM6, PHO13, YPD1, GYP7, MFG1, OST4, BRE4, PTP1, SSB1, YDL228C, HO, GCS1, SHS1, WHI4, HBT1, YDL221W, CDC13, DTD1,
YDL218W, TIM22, RRI1, GDH2, SHR3, UGA4, CWC2, NHP2, GLE1, YCX1, HEM3, RTN2, ACK1, MRPL11, TRM8, MGT1, GGC1, ASF2, YDL196W, SEC31, SNF3, NUS1, ARF1, RPL35A, UFD2,
RBS1, PPH22, YDL187C, YDL186W, YDL185C-A, VMA1, RPL41A, MRX19, INH1, AIT1, PCL9, DLD2, YDL177C, GID12, AIR2, DLD1, PAR32, YDL172C, GLT1, UGA3, UGX2, SFA1, NRP1, FAP7, CDC36,
CDC9, YDL163W, DHH1, YDL159W-A, STE7, YDL158C, DMO2, CMR1, CLB3, MSH5, SAS10, YDL152W, BUD30, RPC53, ATG9, NOP14, RPN5, LDB17, COP1, YDL144C, CCT4, CRD1, BPL1, RPO21, SCM3,
RGT2, ARF2, RPL35B, RDI1, PPH21, RPL41B, SRF1, CDC53, STF1, RPP1B, YDL129W, VCX1, PCL2, CDC48, HNT1, YDL124W, SNA4, UBP1, EXP1, YFH1, HEM25, YDL118W, CYK3, NUP84, IWR1,
YDL114W-A, YDL114W, ATG20, TRM3, RRP42, TMA17, YDL109C, KIN28, MSS2, PHO2, NSE4, QRI7, QRI1, POL3, GET3, BUG1, SNU23, RPN6, YDL096C, PMT1, YDL094C, PMT5, UBX3, RAM1, NUR1,
ASM4, LUC7, YDL086W, YDL085C-A, NDE2, SUB2, RPS16B, RPL13A, RPP1A, THI3, MRK1, MDH3, VAM6, RXT3, RPL31A, BRE1, AHK1, YET3, YDL071C, CBS1, YDL068W, COX9, IDP1, PEX19, UBC9,
SYO1, YDL062W, RPS29B, TSR1, RAD59, USO1, YDL057W, MBP1, PSA1, MCH1, PBP4, SLC1, LHP1, YDL050C, KNH1, STP4, SIT4, NPC2, MRP10, FAD1, MTF2, PRP11, SIR2, YDL041W, NAT1,
PRM7, YDL038C, BSC1, PUS9, GPR1, YDL034W, SLM3, YDL032W, DBP10, PRP9, ARP2, MPS1, MRX9, YDL026W, RTK1, DIA3, YDL023C, GPD1, GPM2, RPN4, OSH2, ERP3, CDC7, YDL016C, TSC13,
NOP1, SLX5, YDL012C, YDL011C, GRX6, YDL009C, APC11, RPT2, PTC1, MED2, ATP16, MCD1, NHP10, RMD1, NTH1, YRB1, RCR2, RAD57, MAF1, SOK1, TRP1, YDR008C, GAL3, YDR010C, SNQ2,
RPL4B, PSF1, RAD61, YDR015C, DAD1, KCS1, MLG1, GCV1, DAS2, FAL1, ATG31, SES1, FYV1, RPS11A, NSI1, VPS54, REG1, YDR029W, RAD28, MIX14, PST2, MRH1, LYS14, YDR034C-A, CPP3,
ARO3, EHD3, KRS1, ENA5, ENA2, ENA1, RSM10, YDR042C, NRG1, HEM13, RPC11, BAP3, HEM12, YDR048C, VMS1, TPI1, DET1, DBF4, YDR053W, CDC34, PST1, EMC10, YOS9, UBC5, MAK21,
YDR061W, LCB2, AIM7, RPS13, RRG1, RTR2, OCA6, DOS2, DOA4, FMP16, PAA1, IPT1, SNF11, TPS2, PPH3, RAD55, SED1, SHU2, PET100, TFB5, VPS41, PDC2, STN1, RRP8, TVP23,
AFR1, SSS1, RRP1, SLU7, VTC5, ILT1, RLI1, UBC13, DNF2, YDR094W, YDR095C, GIS1, MSH6, GRX3, BMH2, TVP15, ARX1, YDR102C, STE5, SPO71, TMS1, ARP10, TMN2, TRS85, YDR109C,
FOB1, ALT2, YDR112W, PDS1, YDR114C, MRX14, MRPL1, TMA64, APC4, VBA4, TRM1, DPB4, KIN1, INO2, YDR124W, ECM18, SWF1, ARO1, MTC5, SAC6, FIN1, YDR131C, MRX16, YDR133C, CCW22,
YCF1, VPS61, RGP1, HPR1, RUB1, MTQ2, DOP1, PEX7, SAN1, MKC7, TAF12, SWI5, EKI1, KGD2, YDR149C, NUM1, CTH1, GIR2, ENT5, YDR154C, CPR1, RPA14, YDR157W, HOM2, SAC3,
SSY1, ACL4, NBP2, CWC15, SEC1, TRM82, SEC5, TAF10, CDC37, STB3, SEC7, HSP42, SUP35, ARG82, HMO1, RSM24, NGG1, UBC1, SDH4, CSN9, NVJ3, SCC2, SAS4, CDC1, PLP1,
ATC1, UPS3, SND1, CCT6, SLY1, RVB1, HST4, NUP42, YDR193W, MSS116, CBS2, RKM2, YDR199W, VPS64, SPC19, RAV2, YDR203W, COQ4, MSC2, EBS1, UME6, MSS4, YDR209C, CPP2, GCD6,
TCP1, UPC2, AHA1, YDR215C, SPR28, MFB1, YDR220C, GTB1, YDR222W, CRF1, HTB1, HTA1, ADK1, SIR4, PCF11, IVY1, YDR230W, COX20, HEM1, RTN1, PRP42, FMN1, MRPL7, SEC26, YDR239C,
SNU56, BUD26, AMD2, PRP28, PEX5, MNN10, TRS23, VHS1, YDR248C, YDR249C, YDR250C, PAM1, BTT1, MET32, CHL4, RMD5, CTA1, RKM4, HSP78, YAP6, SWM1, EXG2, YDR262W, DIN7, AKR1,
PEX10, HEL2, CIA1, MSW1, YDR269C, CCC2, YDR271C, GLO2, DON1, YDR274C, TLD1, PMP3, MTH1, YDR278C, RNH202, RRP45, PHM6, MRX10, GCN2, DPP1, ZIP1, MGP12, INM2, NSE3, RTT103,
YDR290W, HRQ1, SRP101, SSD1, DPL1, HDA2, MHR1, SUR2, ATP5, BFR2, PRO1, CFT1, GPI11, RSC3, CPR5, HNT2, PFU1, PMT7, SRB7, GIC2, SUM1, TFB1, SSF2, PIB1, RAD34,
IPK1, OMS1, HIM1, MCM21, YFT2, SWA2, DAD4, ASP1, MRPL35, TIM11, PEP7, UTP4, YCG1, YDR327W, SKP1, PEX3, UBX5, GPI8, IRC3, RQC1, SWR1, MSN5, MRX8, MRPS28, YDR338C,
FCF1, YDR340W, YDR341C, HXT7, HXT6, YDR344C, HXT3, SVF1, MRP1, PAL1, YPS7, ATP22, SBE2, YPQ2, TRR1, TRP4, YDR355C, SPC110, CNL1, GGA1, EAF1, YDR360W, BCP1, TFC6, ESC2,
SEM1, CDC40, ESF1, MOR1, KEI1, YPR1, XRS2, DXO1, CTS2, VPS74, FRQ1, PHO92, BCS1, ARH1, ATP17, LSM6, RGA2, SDH6, ARO10, YRA1, COI1, RPP2B, NKP1, ATO3, EFT2,
MUS81, CIN10, RVS167, SAC7, UBA2, IAT4, SPT3, SHE9, RPT3, SXM1, YDR396W, NCB2, UTP5, HPT1, URH1, YDR401W, DIT2, DIT1, RPB7, MRP20, PDR15, TRS120, ADE8, SIZ1, STE14,
DFM1, RRP17, YDR413C, ERD1, YDR415C, SYF1, YDR417C, RPL12B, RAD30, HKR1, ARO80, SIP1, CAD1, DYN2, SNX41, YDR426C, RPN9, BNA7, TIF35, CYM1, YDR431W, NPL3, YDR433W, GPI17, PPM1,
PPZ2, GPI19, THI74, LRS4, DOT1, APT2, YDR442W, SSN2, YDR444W, YDR445C, ECM11, RPS17B, ADA2, UTP6, RPS18A, YHP1, PPN1, TSA2, GUK1, YDR455C, NHX1, TOM1, HEH2, PFA5, TFB3,
MFA1, MRPL28, STP1, SPP41, RMT2, PKH3, YDR467C, TLG1, SDC1, UGO1, RPL27B, TRS31, PRP3, YDR474C, JIP4, YDR476C, SNF1, SNM1, DIG2, PHO8, CWC21, KRE2, VPS52, VPS72, VPS60,
RIB3, PKH1, YDR491C, IZH1, MZM1, RSM28, VPS3, PUF6, ITR1, SEC20, LCD1, RPL37B, PLM2, SAM2, LPP1, SPG3, PSP1, GMC1, GIN4, GNP1, YDR509W, SMT3, SDH7, EMI1, GRX2,
YDR514C, SLF1, GRH1, EUG1, FPR2, URC2, YDR521W, SPS2, SPS1, AGE1, API2, SNA2, YDR526C, RBA50, HLR1, QCR7, APA2, CAB1, KRE28, FIT1, YDR535C, STL1, YDR537C, PAD1, FDC1,
IRC4, YDR541C, PAU10, YDR543C, YDR544C, YRF1-1, YEL077C, YEL075W-A, YEL075C, YEL074W, YEL073C, RMD6, DLD3, DSF1, HXT13, YEL068C, HPA3, SIT1, AVT2, CAN1, NPR2, CIN8, PRB1, SOM1, HHY1,
PCM1, SDD1, HAT2, POL5, RPL12A, MAK10, AFG1, VMA8, PAU2, TCA17, FRD1, GLY1, YEL045C, GTA1, GDA1, YEF1, UTR2, CYC7, UTR4, RAD23, ANP1, UTR5, HYP2, MTC7, MCM3,
SPF1, ECM10, BUD16, YEL028W, VMA3, SNU13, YEL025C, RIP1, YEL023C, GEA2, URA3, TIM9, PXP1, MMS21, EAF5, PMP2, GTT3, NPP2, EDC3, YEL014C, VAC8, UBC8, GLC3, YEL010W, GCN4,
YEL008W, MIT1, YEA6, YEA4, GIM4, WBP1, IRC22, MNN1, NOP16, PMI40, FMP52, YND1, NUG1, PAC2, TMA20, SEC3, PRE1, PRP22, HEM14, BUD25, BIM1, AFG3, SPC25, ISC1, SBH2,
GPA2, RPN3, SRB4, PRO3, YAT2, GCD11, CHO1, GAL83, MIG3, SMB1, CHZ1, FIR1, ZRG8, YER034W, EDC2, ARB1, PHM8, KRE29, HVG1, YER039C-A, GLN3, YEN1, MXR1, SAH1, ERG28,
MEI4, ACA1, SPO73, SAP1, CAJ1, ISD11, TPA1, RSM18, JHD1, HOM3, PIC2, HIS1, FCY2, RPL34A, HMF1, PET117, PCL6, FCY21, FCY22, CEM1, GPP2, THO1, VHR2, ICL1, RRT13,
YER066C-A, RGI1, MOT2, ARG56, RNR1, TDA2, ALD5, RPS24A, YOS1, PTP3, YER076C, MRX1, ICP55, YER079W, AIM9, SER3, UTP7, GET2, YER084W, LDM1, ILV1, AIM10, SBH1, DOT6, PTC2,
TRP2, MET6, YER091C-A, IES5, TSC11, AIM11, PUP3, RAD51, SHC1, YER097W, UBP9, PRS2, UBC6, AST2, RPS8B, SSA4, RTT105, NUP157, MAM1, GLE2, FLO8, KAP123, SWI4, LSM4, TMN3,
BOI2, SPR6, SLX8, RPL23B, SHO1, AVT6, YER119C-A, SCS2, YER121W, GLO3, YCK3, DSE1, NSA2, LCP5, VFA1, COM2, RPS26B, PMD1, GLC7, YER134C, YER135C, GDI1, YER137C, RTR1, EMP65,
COX15, MAG1, DDI1, FTR1, LSM5, SCC4, SPT15, PEA2, SPI1, UBP3, YER152C, PET122, OXA1, BEM2, COG3, YER158C, BUR6, SPT2, RAD4, GCG1, CHD1, PAB1, DNF1, BCK2, CCA1,
RPH1, ADK2, RAD3, BRR2, RAD24, GRX4, TMT1, ECM32, BMH1, PDA1, DMC1, ISC10, FMP10, FAU1, TOG1, PUG1, YER186C, YER187W, YER188W, YER189W, YRF1-2, YFL067W, YFL066C, YFL065C, YFL064C,
YFL063W, COS4, DDI3, SNO3, SNZ3, THI5, AAD16, AAD6, AGP3, AQY3, DAK2, ZNF1, YFL051C, ALR2, SWP82, EMP47, RGD2, FMP32, SEC53, OTU1, LAM5, FET5, YFL040W, ACT1, YPT1,
TUB2, RPO41, MOB2, RPL22B, MIL1, RIM15, YFL032W, HAC1, AGX1, CAK1, CAF16, GYP8, STE2, BST1, EPL1, BUD27, FRS2, GAT1, PAU5, YFL019C, LPD1, SMX2, GNA1, MDJ1, YFL015C,
HSP12, YFL012W-A, IES1, YFL012W, HXT10, AUA1, WWM1, BLM10, YFL006W, SEC4, VTC2, MSH4, SPB4, DEG1, LOC1, NIC96, YPI1, RPN11, YFH7, FAR7, GCN20, UBP6, MIC19, DCV1, YFR012W-A,
IOC3, CMK1, GSY1, AIP5, IGD1, YFR018C, FAB1, CSS2, ATG18, ROG3, PES4, LSB3, HIS2, ULI1, ECO1, CDC14, PTR3, MET10, SMC2, RPL2A, RRT5, RPL29, QCR6, PHO4, YFR035C,
CDC26, RSC8, IRC5, OSW7, SAP155, ERJ5, KEG1, IRC6, DUG1, MRX20, CNN1, BNA6, RMD8, KGD4, PRE4, RET2, RPN12, HXK1, YFR054C, YFR056C, IRC7, YFR057W, COS12, YGL262W, PAU11,
YGL260W, YPS5, YGL258W-A, VEL1, MNT2, ADH4, ZRT1, FZF1, RTG2, HFM1, RMR1, ZIP2, PDE1, BRR6, RAI1, GUS1, RTF1, TAD1, KAP114, YGL239C, CSE1, HAP2, MTO1, YGL235W, ADE57,
SEC15, TAN1, EMC4, YGL230C, SAP4, SHE10, VID30, OST5, MTC3, VRG4, SDT1, COG1, EDC1, NIF3, BOL2, MDM34, YGL218W, YGL217C, KIP3, CLG1, YGL214W, SKI8, VAM7, NCS6, YPT32,
MIG2, SIP2, SPT16, CHC1, POX1, YGL204C, KEX1, ARO8, MCM6, EMP24, YGL199C, YIP4, MDS3, DSD1, GCN1, HOS2, YGL193C, IME4, COX13, CDC55, RPS26A, YGL188C, COX4, TPN1, YGL185C,
STR3, MND1, YGL182C, GTS1, ATG1, TOS3, MPT5, YGL177W, YGL176C, SAE2, BUD13, XRN1, NUP49, ROK1, SPO74, SUA5, HUR1, PMR1, CUP2, YGL165C, YRB30, RAD54, SUT1, YIP5, AIM14,
YGL159W, RCK1, ARI1, AMS1, CDC43, LYS5, PEX14, YGL152C, NUT1, INO80, YGL149W, ARO2, RPL9A, RRT6, TIP20, ROG1, MRF1, GPI10, HUL5, YGL140C, FLC3, YGL138C, SEC27, MRM2, RPL1B,
PCL10, ITC1, YGL132W, SNT2, CEG1, RSM23, CWC23, SOH1, SCS3, MET13, MON1, RPS2, NAB2, GPG1, PRP43, COQ8, YGL118C, ARO5, CDC20, SNF4, YGL114W, SLD3, TAF6, NSA1, CUE3,
YGL109W, YGL108C, RMD9, MLC1, ARC1, VPS73, RPL28, YGL102C, YGK1, SEH1, LSG1, USE1, SRM1, TOS8, VPS45, PAN2, SPC105, NUP145, NBP35, LIF1, MF(ALPHA)2, YGL088W, MMS2, MAD1, LCL3,
GUP1, SCY1, MIY3, YGL081W, MPC1, KXD1, DBP3, HNM1, RPL7A, MPS2, YGL074C, HSF1, AFT1, RPB9, YGL069C, MNP1, NPY1, SGF73, ALG2, MRH4, PUS2, PYC1, DUO1, YBP2, PKP2,
RAD6, GEP7, SDS23, OLE1, ERV14, PRM8, YGL052W, MST27, TYW3, TIF4632, RPT6, ALG13, RIM8, DST1, YGL042C, YGL041C, YGL039W, MIG1, YGL034C, HOP2, AGA2, RPL24A, RPL30, CGR1, SCW11,
CWH41, TRP5, PGD1, YGL024W, PIB2, STT3, ALK1, GET1, CKB1, JAC1, ATE1, KAP122, BIL2, PUF4, PDR1, ERG4, SCL1, MPO1, LEU1, PMA1, BRP1, PMC1, COG7, RPN14, CDH1,
ERP6, ERG26, EFM5, SWC4, CUL3, PEX31, TFG2, PRP18, ECT1, STF2, SEC9, NMA2, YGR011W, MCY1, SNU71, MSB2, EAT1, YGR016W, YGR017W, YGR018C, UGA1, VMA7, DPC29, YGR022C, MTL1,
THG1, YGR025W, YGR026W, RPS25A, MSP1, ERV1, POP6, IMO32, GSC2, TIM21, RPL26B, YGR035C, CAX4, ACB1, ORM1, YGR039W, KSS1, BUD9, MTE1, NQM1, RME1, YGR045C, TAM41, TFC4, UFD1,
SCM4, YGR050C, YGR051C, FMP48, MCO32, YGR054W, MUP1, RSC1, LST7, PEF1, SPR3, ERG25, ADE6, COX18, SPT4, YGR064W, VHT1, GID10, YGR067C, ART5, YGR069W, ROM1, ENV11, UPF3, YGR073C,
SMD1, PRP38, MRPL25, PEX8, PAC10, YGR079W, TWF1, SLX9, TOM20, GCD2, MRP13, RPL11B, PIL1, PDC6, CTT1, NNF2, UTP22, PRP31, DBF2, DRN1, VAS1, RRP46, TPC1, ASK10, ESP1,
TEL2, MDR1, PCP1, GTF1, NOP7, SRB5, VMA21, VOA1, YGR107W, CLB1, CLB6, CLD1, YGR111W, SHY1, DAM1, YGR115C, SPT6, YGR117C, RPS23A, NUP57, COG2, MEP1, YGR122W, YGR122C-A, PPT1,
ASN2, VSB1, YGR126W, YGR127W, UTP8, SYF2, YGR130C, FHN1, PHB1, PEX4, CAF130, PRE9, LSB1, YGR137W, TPO2, YGR139W, CBF2, VPS62, BTN2, SKN1, THI4, ENP2, ECL1, NAT2, RPL24B,
GPC1, CCM1, YGR151C, RSR1, YGR153W, GTO1, CYS4, PTI1, CHO2, MTR3, YGR160W, RTS3, TIF4631, GTR2, YGR164W, MRPS35, TRS65, CLC1, PEX35, PUS6, PSD2, MSM1, YIP1, RBG2, CBP4,
ERG1, YGR176W, ATF2, PBP1, OKP1, RNR4, TIM13, YGR182C, QCR9, UBR1, TYS1, TFG1, HGH1, BUB1, CRH1, YGR190C, HIP1, TDH3, PDX1, XKS1, SKI6, FYV8, SNG1, YPP1, PMT6,
ELP2, YGR201C, PCT1, YCH1, ADE3, TDA10, MVB12, CIR1, SER2, TRX2, YGR210C, ZPR1, SLI1, RTA1, RPS0A, GPI1, CCH1, CRM1, YGR219W, MRPL9, TOS2, PET54, HSV2, AZR1, AMA1,
YGR226C, DIE2, YGR228W, BNS1, PHB2, NAS6, PHO81, YHB1, MIC26, SPG1, YGR237C, KEL2, PEX21, PFK1, YAP1802, YGR242W, MPC3, LSC2, SDA1, BRF1, CPD1, SOL4, MGA1, RIE1, NOP19,
GCN5, PUP2, ENO1, COQ6, GND2, MTM1, RAD2, YGR259C, TNA1, APL6, BUD32, SAY1, MES1, YGR265W, YGR266W, FOL2, YGR269W, SLH1, EFG1, YGR272C, YGR273C, TAF1, RTT102, RNH70, CAB4,
CWC22, SCW4, PXR1, BGL2, UPA1, ERV29, ZUO1, BIO2, IMA1, MAL13, MAL11, YGR290W, YGR291C, YGR293C, PAU12, COS6, YRF1-3, YHL050C, YHL049C, COS8, ARN2, PAU13, PXP3, DFP4, ECM34,
YHL042W, YHL041W, ARN1, EFM1, CBP2, YHL037C, MUP3, VMR1, SBP1, RPL8A, GUT1, GOS1, ECM29, OCA5, WSC4, RIM101, YHL026C, SNF6, RIM4, NPR3, SPO11, AIM17, OPI1, APM2, MCO14,
YHL017W, DUR3, RPS20, YLF2, OTU2, YHL012W, PRS3, ETP1, YAP3, YHL008C, STE20, SHU1, YHL005C, MRP4, LAG1, HSE1, RPL14B, OSH7, QCR10, LEU5, TCD1, NEM1, GPA1, TIM10, STP2,
ERG11, SOD2, TDA3, RPL27A, DIA4, VPS29, ARD1, SPO13, YSC84, YSC83, ARG4, DED81, RPS27B, ECM12, YHR022C, MYO1, MAS2, THR1, RPN1, DAP2, YHI9, SLT2, RRM3, ERC1, YHR033W,
NEL1, BRL1, PUT2, RRF1, MSC7, VMA10, BCD1, SRB2, NCP1, DOG2, DOG1, DDE1, INM1, YHK8, FSH1, YHR049C-A, SMF2, COX6, CIC1, CUP1-1, YHR054C, CUP1-2, RSC30, CPR2, MED6,
FYV4, VMA22, GIC1, PAN5, SSZ1, RRP3, SSF1, HTD2, DYS1, RRP4, TRM5, PCL5, ERG7, NOP10, OSH3, QNS1, PPE1, PTC7, NMD2, YHR078W, IRE1, SAE3, LAM4, LRP1, KSP1,
SAM35, STE12, IPI1, NAM8, RTC3, RPF1, GAR1, YNG2, MSR1, HXT4, AHT1, HXT1, YHR095W, HXT5, PAL2, SFB3, TRA1, GEP4, BIG1, KIC1, SBE22, GRE3, YPT35, TRR2, CDC12,
GGA2, CTM1, ERP5, APE4, BZZ1, DMA1, COX23, TOM71, ORC6, SET1, MSH1, LSM12, CIA2, EPT1, NDT80, YHR125W, ANS1, YHS7, FUR1, ARP1, YHR130C, YHR131C, ECM14, IGO2, NSG1,
WSS1, YCK1, SPL2, ARO9, YHR138C, SPS100, YHR139C-A, YHR140W, RPL42B, CHS7, DSE2, RPC10, DCD1, YHR145C, CRP1, MRPL6, IMP3, SKG6, PEX28, MTC6, SPO16, RTT107, LAM1, LIN1, REC104,
KEL1, TDA11, PEX18, YAP1801, MPC2, SOL3, DNA2, PRP8, CDC23, THP2, MTG2, DBP8, NMD3, ATG7, SPC97, ENO2, CTR2, FMO1, ROF1, STB5, YHR180W, SVP26, RGD3, GND1, SSP1,
PFS1, KOG1, IKI1, GPI16, PTH1, ERG9, CTF8, LNP1, EGD2, MDM31, NVJ1, UTP9, RIX1, AIM18, AIM46, RPN10, PPX1, RPS4B, MNL1, SCH9, SKN7, SET5, BAT1, CRG1, YHR210C,
FLO5, YHR212C, YHR213W, YHR214W, YHR214W-A, PHO12, IMD2, YHR217C, YHR218W, YHR219W, YIL177C, PAU14, YIL175W, YIL174W, VTH1, IMA3, CSS1, YIL168W, SDL1, SOA1, YIL165C, NIT1, YIL163C, SUC2, SMU2,
POT1, BNR1, AIM20, COA1, UBP7, GUT2, RRD1, VPR1, ESL1, MCM10, MLP2, RPL40A, SLN1, ATG32, PAN6, NDC80, YIL141W, AXL2, REV7, TPM2, TMA108, OM45, VHS2, FLX1, RPL16A,
CSM2, FKH1, ASG1, TAO3, MET18, RRT14, STH1, KGD1, AYR1, SIM1, POG1, QDR2, QDR1, RPI1, RHO3, PRM5, HIS5, NUP159, POR2, SDP1, HOS4, COX5B, HPM1, SEC24, YIL108W,
PFK26, MOB1, SLM1, SHQ1, DPH1, YIL102C, XBP1, YIL100W, SGA1, FMC1, BMT5, LYS12, RSM25, YIL092W, UTP25, ICE2, YIL089W, AVT7, AIM19, YIL086C, KTR7, SDS3, CAB2, AIR1, THS1,
RCI37, SEC28, RPN2, SER33, SPO22, HOP1, PCI8, MAM33, SEC6, YIL067C, RNR3, FIS1, EFM4, YRB2, ARC15, SNP1, YIL060W, YIL059C, YIL058W, RGI2, VHR1, YIL055C, YIL054W, GPP1, RPL34B,
MMF1, PCL7, DFG10, NEO1, SYG1, MET30, PIG2, AGE2, CBR1, PKP1, GVP36, APQ12, TED1, NOT3, PRM2, CST6, CKA1, CAP2, BCY1, YIL032C, ULP2, SSM4, EMA17, YIL028W, EMC5,
IRR1, YIL025C, ATG45, YKE4, TIM44, RPB3, HIS6, FAF1, RPL2B, VID28, SNL1, BAR1, YIL014C-A, MNT3, PDR11, YIL012W, TIR3, DOT5, EST3, FAA3, URM1, NAS2, YIA6, EPS1, BET1,
CFD1, INP51, YIL001W, SGN1, MPH1, AIM21, DJP1, IST3, PAN1, EGH1, PRI1, MSL1, DSN1, STS1, SQT1, GAT4, VLD1, RPR2, YIR016W, MET28, YAP5, FLO11, YIR020C, SEC11, DAL81,
INA22, MND2, YVH1, DAL1, DAL4, DCG1, DAL7, DAL3, MGA2, LYS1, NRE1, IRC24, HYR1, YPS6, YIR040C, PAU15, YIR042C, YIR043C, YIR044C, YJL225C, PAU1, VTH2, IMA4, YJL220W, HXT9,
YJL218W, REE1, IMA5, YJL215C, HXT8, YJL213W, OPT1, YJL211C, PEX2, CBP1, NUC1, LAA1, YJL206C, NCE101, RCY1, PRP21, YJL202C, ECM25, ACO2, MBB1, UBP12, ELO1, YJL195C, CDC6, YJL193W,
SOP4, RPS14B, RPS22A, RPL39, BUD19, SWE1, MNN5, ATG36, GON7, MNN11, YJL182C, RBH1, ATP12, PFD1, SWI3, YJL175W, KRE9, RFA3, CPS1, TOH1, ASG7, YJL169W, SET2, ERG20, QCR8,
HAL5, TPK1, YJL163C, JJJ2, FMP33, PIR5, HSP150, CIS3, FAR1, YJL156W-A, SSY5, FBP26, VPS35, INO1, YJL152W, SNA3, YJL150W, DAS1, SMT1, IDS2, SFH5, ROQ1, TIM17, IRC9, YAK1,
RPB4, YUR1, TIF2, GLG2, RPS21B, YJL135W, LCB3, MRS3, YJL132W, AIM23, URA2, TRK1, PBS2, YJL127W-A, SPT10, NIT2, GCD14, LSM1, ALB1, RPE1, YJL120W, YJL119C, YJL118W, PHO86, NCA3,
ASF1, MDV1, CCT7, GZF3, UTP10, PRM10, YJL107C, IME2, SET4, PAM16, GSM1, MEF2, GSH1, LSB6, CHS6, SAP185, PHS1, MRPL49, BCK1, YJL028W, YJL027C, RNR2, RRN7, APS3, PET130,
YJL022W, BBC1, MPS3, YJL017W, TPH3, YJL015C, CCT3, MAD3, YJL012C-A, VTC4, RPC17, NOP9, YJL009W, YJL007C, CTK2, CYR1, SYS1, OST1, PRE3, AVT1, MPP10, MRX12, SAG1, APL1, POL31,
SUI2, MHO1, TDH2, MET3, SPC1, CAL4, PEX39, TMA22, YJR015W, ILV3, ESS1, YJR018W, TES1, YJR020W, REC107, LSM8, YJR023C, MDE1, BNA1, RBH2, GEA1, CPR7, RAV1, PET191, RAD26,
HUL4, YJR037W, YJR038C, MLO127, URB2, POL32, VPS55, SSC1, TAH11, ANB1, UTR1, ISY1, OSM1, RAD7, BFA1, KCH1, HIT1, YJR056C, CDC8, APS2, PTK2, CBF1, MNN14, NTA1, RPA12,
CCT5, ARP3, TOR1, YAE1, RFC2, HAM1, LIA1, YJR071W, NPA3, OPI3, MOG1, HOC1, CDC11, MIR1, BNA2, YJR079W, AIM24, EAF6, ACF4, YJR084W, TMH11, STE18, YJR087W, EMC2, BIR1,
GRR1, JSN1, BUD4, FIP1, IME1, RPL43B, SFC1, YJR096W, JJJ3, YJR098C, YUH1, AIM25, RSM26, VPS25, URA8, SOD1, ADO1, ECM27, LIH1, ABM1, CPA2, YMR1, PXP2, NNF1, RSM7,
YJR114W, YJR115W, TDA4, STE24, ILM1, JHD2, DMO1, ATP2, IBA57, RPS5, YJR124C, ENT3, VPS70, RSF2, YJR128W, EFM3, STR2, MNS1, NMD5, XPT1, SGM1, MCM22, TIM8, TTI2, MET5,
IML1, HOM6, HIR3, IPA1, YJR142W, PMT4, MGM101, RPS4A, YJR146W, HMS2, BAT2, YJR149W, DAN1, DAN4, DAL5, PGU1, YJR154W, AAD10, THI11, YJR157W, HXT16, SOR1, MPH3, COS5, YJR162C,
YKL225W, PAU16, YKL223W, YKL222C, MCH2, FRE2, COS9, SRY1, JEN1, URA1, OXP1, YRA2, DOA1, SAC1, TRP3, CBT1, EMC3, ADD66, LOS1, EAP1, TOR2, YKL202W, MNN4, PTK1, PEX1,
YKT6, MIA40, MST1, SDS22, ACP1, DPH2, CNB1, HYM1, PXA2, FAT3, MTR2, ASH1, SPE1, LOT5, FAS1, PRS1, RPL17A, COY1, STE3, YKL177W, LST4, ZRT3, TPO5, SNU114, EBP2,
NNK1, MRPL38, YKL169C, KKQ8, MRP49, TPK3, YKL165C-A, MCD4, PIR1, PIR3, YKL162C-A, YKL162C, KDX1, ELF1, RCN1, APE2, RPS27A, RSM22, SRP102, YKL153W, GPM1, NNR2, MCR1, DBR1, SDH1,
YKL147C, AVT3, RPT1, RPC25, LTV1, MRP8, SDH3, TGL1, CTK1, MRPL31, CMC1, YKL136W, APL2, OCT1, RCI50, RMA1, YKL131W, SHE2, MYO3, PMU1, PGM1, YPK1, RRN3, SSH4, YKL123W,
SRP21, DGR2, OAC1, VPH2, YKL118W, SBA1, PRR1, YKL115C, APN1, RAD27, ABF1, YKL111C, KTI12, HAP4, SLD2, YKL107W, YKL106C-A, AAT1, SEG2, GFA1, APE1, HSL1, YPF1, UTP11, MTC2,
YKL097C, CWP2, CWP1, YJU2, YJU3, MBR1, BUD2, YKL091C, CUE2, MIF2, CAB3, CYT2, SRX1, MDH1, HOT13, YKL083W, RRP14, TEF4, VMA5, SMY1, DHR2, PSG1, MUD2, LHS1, STB6,
OSI1, YKL070W, YKL069W, NUP100, YNK1, YKL066W, YET1, MNR2, YKL063C, MSN4, FBA1, MPE1, TOA2, NUP120, TMA19, OAR1, DEF1, MDM35, YKL053W, ASK1, SFK1, LPX2, CSE4, ELM1, ANR2,
DCW1, PRI2, MMO1, PHD1, SPC42, VPS24, NFU1, PTM1, RGT1, AIM26, YKL036C, UGP1, TUL1, YKL033W-A, TTI1, IXR1, YKL031W, YKL030W, MAE1, TFA1, TCD2, GPX1, PAN3, URA6, SKA1,
CDC16, MAK11, SPT23, RAM2, MFI2, SWD2, HCS1, PUT3, URB1, ARC19, PRP40, CCE1, UFD4, MRT4, LAC1, CAP1, SFT1, RPL14A, BYE1, AUR1, MRP17, DID4, MET14, VPS1, PAP1,

Systematic name: YPL075W
Product: transcription regulator GCR1
